Reaction: 4-Ketomyxol = myxol
Not balanced or not checked.

The same reaction in each source database:
- ModelSEED: Myxol = 4-Ketomyxol

Names: R07549

Source identifiers: ModelSEED rxn07380
MetaNetX MNXR149968
